MNXR117045: citrate:ethanolamine ligase

Reaction: citrate + ethanolamine + ATP = diphosphate + AMP + O-citryl-ethanolamine
Mass and charge balanced.
Compounds:
- citrate (MNXM1107752; chebi:16947), C6H5O7, charge -3, SMILES O=C([O-])CC(O)(CC(=O)[O-])C(=O)[O-]
- ethanolamine (MNXM218; chebi:57603), C2H8NO, charge 1, SMILES [NH3+]CCO
- ATP (MNXM3; chebi:30616), C10H12N5O13P3, charge -4, SMILES NC1=NC=NC2=C1N=CN2[C@@H]1O[C@H](COP(=O)([O-])OP(=O)([O-])OP(=O)([O-])[O-])[C@@H](O)[C@H]1O
- diphosphate (MNXM11; chebi:33019), HO7P2, charge -3, SMILES [H]OP(=O)([O-])OP(=O)([O-])[O-]
- AMP (MNXM728294; chebi:456215), C10H12N5O7P, charge -2, SMILES NC1=NC=NC2=C1N=CN2[C@@H]1O[C@H](COP(=O)([O-])[O-])[C@@H](O)[C@H]1O
- O-citryl-ethanolamine (MNXM8952; metacycM:CPD-12577), C8H12NO7, charge -1, SMILES [NH3+]CCOC(=O)CC(O)(CC(=O)[O-])C(=O)[O-]
EC numbers: 6.3.2

The same reaction in each source database:
- MetaCyc RXN-11609: citrate + ATP + ethanolamine => O-citryl-ethanolamine + AMP + diphosphate
- ModelSEED rxn21987 (citrate:ethanolamine ligase; RXN-11609.c): ATP + Citrate + Aminoethanol = PPi + AMP + H+ + O-citryl-ethanolamine
